EC 3.6.1.27: undecaprenyl-diphosphate phosphatase (part 2 of 2)

Reaction catalysed:
- di-trans,octa-cis-undecaprenyl diphosphate + H2O = di-trans,octa-cis-undecaprenyl phosphate + phosphate + H(+)
Other names: C55-isoprenyl diphosphatase; C55-isoprenyl pyrophosphatase; isoprenyl pyrophosphatase; undecaprenyl-diphosphatase; undecaprenyl-diphosphate phosphohydrolase; undecaprenyl pyrophosphate phosphatase; undecaprenyl pyrophosphate pyrophosphatase; UPP phosphatase
Comments:
- Isolated from the bacteria Micrococcus lysodeikticus, Escherichia coli and Bacillus subtilis.
- The product of the reaction, ditrans,octacis-undecaprenyl phosphate, is essential for cell wall polysaccharide biosynthesis in these strains.
Class: Hydrolases (EC 3.-.-.-) > Acting on acid anhydrides (EC 3.6.-.-) > In phosphorus-containing anhydrides (EC 3.6.1.-)
Rhea reactions: di-trans,octa-cis-undecaprenyl diphosphate + H2O = di-trans,octa-cis-undecaprenyl phosphate + phosphate + H(+) (RHEA:28094)
Pathways recorded on its proteins:
- Phospholipid metabolism; phosphatidylglycerol biosynthesis; phosphatidylglycerol from CDP-diacylglycerol (4)

- Moorella thermoacetica (strain ATCC 39073 / JCM 9320): uppP (Q2RKY8)
- Mycobacterium avium (strain 104): uppP (A0QGK1)
- Mycobacterium bovis (strain ATCC BAA-935 / AF2122/97): uppP (Q7VEQ2)
- Mycobacterium bovis (strain BCG / Pasteur 1173P2): uppP (A1KKH9)
- Mycobacterium bovis (strain BCG / Tokyo 172 / ATCC 35737 / TMC 1019): uppP (C1AQ52)
- Mycobacterium leprae (strain Br4923): uppP (B8ZRD4)
- Mycobacterium leprae (strain TN): uppP (Q9CC42)
- Mycobacterium marinum (strain ATCC BAA-535 / M): uppP (B2HFY7)
- Mycobacterium sp. (strain JLS): uppP (A3Q1C2)
- Mycobacterium sp. (strain KMS): uppP (A1UHV6)
- Mycobacterium sp. (strain MCS): uppP (Q1B769)
- Mycobacterium tuberculosis (strain ATCC 25177 / H37Ra): uppP (A5U4G2)
- Mycobacterium tuberculosis (strain ATCC 25618 / H37Rv): uppP (P9WFF9)
- Mycobacterium tuberculosis (strain CDC 1551 / Oshkosh): uppP (P9WFF8)
- Mycobacterium ulcerans (strain Agy99): uppP (A0PQW1)
- Mycolicibacterium gilvum (strain PYR-GCK) (Mycobacterium gilvum (strain PYR-GCK)): uppP (A4TB90)
- Mycolicibacterium paratuberculosis (strain ATCC BAA-968 / K-10) (Mycobacterium paratuberculosis): uppP (P60939)
- Mycolicibacterium smegmatis (strain ATCC 700084 / mc(2)155) (Mycobacterium smegmatis): uppP (A0QZY5)
- Mycolicibacterium vanbaalenii (strain DSM 7251 / JCM 13017 / BCRC 16820 / KCTC 9966 / NRRL B-24157 / PYR-1) (Mycobacterium vanbaalenii): uppP (A1TAS8)
- Myxococcus xanthus (strain DK1622): uppP (Q1CY86)
- Nautilia profundicola (strain ATCC BAA-1463 / DSM 18972 / AmH): uppP (B9L7I2)
- Neisseria gonorrhoeae (strain ATCC 700825 / FA 1090): uppP (Q5F6K4)
- Neisseria gonorrhoeae (strain NCCP11945): uppP (B4RQE0)
- Neisseria meningitidis serogroup A / serotype 4A (strain DSM 15465 / Z2491): uppP (Q9JSY6)
- Neisseria meningitidis serogroup B (strain ATCC BAA-335 / MC58): uppP (Q9K0Z3)
- Neisseria meningitidis serogroup C (strain 053442): uppP (A9M2I7)
- Neisseria meningitidis serogroup C / serotype 2a (strain ATCC 700532 / DSM 15464 / FAM18): uppP (A1KVM7)
- Nitratidesulfovibrio vulgaris (strain ATCC 29579 / DSM 644 / CCUG 34227 / NCIMB 8303 / VKM B-1760 / Hildenborough) (Desulfovibrio vulgaris): uppP (P62464)
- Nitratidesulfovibrio vulgaris (strain DP4) (Desulfovibrio vulgaris): uppP (A1VDC9)
- Nitrobacter hamburgensis (strain DSM 10229 / NCIMB 13809 / X14): uppP (Q1QRR2)
- Nitrobacter winogradskyi (strain ATCC 25391 / DSM 10237 / CIP 104748 / NCIMB 11846 / Nb-255): uppP (Q3SWA8)
- Nitrosococcus oceani (strain ATCC 19707 / BCRC 17464 / JCM 30415 / NCIMB 11848 / C-107): uppP (Q3J7B5)
- Nitrosomonas europaea (strain ATCC 19718 / CIP 103999 / KCTC 2705 / NBRC 14298): uppP (Q82Y49)
- Nitrosomonas eutropha (strain DSM 101675 / C91 / Nm57): uppP (Q0AJJ0)
- Nitrosospira multiformis (strain ATCC 25196 / NCIMB 11849 / C 71): uppP (Q2Y6P3)
- Nocardia farcinica (strain IFM 10152): uppP (Q5YVL4)
- Nocardioides sp. (strain ATCC BAA-499 / JS614): uppP (A1SJZ1)
- Nostoc sp. (strain PCC 7120 / SAG 25.82 / UTEX 2576): uppP (Q8YXJ9)
- Novosphingobium aromaticivorans (strain ATCC 700278 / DSM 12444 / CCUG 56034 / CIP 105152 / NBRC 16084 / F199): uppP (Q2G3F4)
- Oceanobacillus iheyensis (strain DSM 14371 / CIP 107618 / JCM 11309 / KCTC 3954 / HTE831): uppP (Q8CXK0)
- Oenococcus oeni (strain ATCC BAA-331 / PSU-1): uppP1 (Q04FK3), uppP2 (Q04D15)
- Oleidesulfovibrio alaskensis (strain ATCC BAA-1058 / DSM 17464 / G20) (Desulfovibrio alaskensis): uppP (Q310A3)
- Paenarthrobacter aurescens (strain TC1): uppP (A1R6P8)
- Parabacteroides distasonis (strain ATCC 8503 / DSM 20701 / CIP 104284 / JCM 5825 / NCTC 11152): uppP (A6LEL8)
- Paraburkholderia xenovorans (strain LB400): uppP1 (Q13V13), uppP2 (Q13W85)
- Paracidovorax citrulli (strain AAC00-1) (Acidovorax citrulli): uppP (A1TNT7)
- Paracoccus denitrificans (strain Pd 1222): uppP (A1AZA9)
- Paramagnetospirillum magneticum (strain ATCC 700264 / AMB-1) (Magnetospirillum magneticum): uppP1 (Q2W9Z8), uppP2 (Q2W724)
- Parasynechococcus marenigrum (strain WH8102): uppP (Q7U482)
- Parvibaculum lavamentivorans (strain DS-1 / DSM 13023 / NCIMB 13966): uppP (A7HS58)
- Pectobacterium atrosepticum (strain SCRI 1043 / ATCC BAA-672) (Erwinia carotovora subsp. atroseptica): uppP (Q6D159)
- Pectobacterium carotovorum subsp. carotovorum (strain PC1): uppP (C6DDL8)
- Pelagibacter ubique (strain HTCC1062): uppP (Q4FNI5)
- Pelobacter propionicus (strain DSM 2379 / NBRC 103807 / OttBd1): uppP (A1AV04)
- Pelodictyon phaeoclathratiforme (strain DSM 5477 / BU-1): uppP (B4SDS7)
- Pelotomaculum thermopropionicum (strain DSM 13744 / JCM 10971 / SI): uppP (A5D2Q9)
- Persephonella marina (strain DSM 14350 / EX-H1): uppP (C0QU08)
- Phenylobacterium zucineum (strain HLK1): uppP (B4RCI1)
- Phocaeicola vulgatus (strain ATCC 8482 / DSM 1447 / JCM 5826 / CCUG 4940 / NBRC 14291 / NCTC 11154) (Bacteroides vulgatus): uppP (A6KZJ8)
- Photobacterium profundum (strain SS9): uppP (P62466)
- Photorhabdus laumondii subsp. laumondii (strain DSM 15139 / CIP 105565 / TT01) (Photorhabdus luminescens subsp. laumondii): uppP (Q7N0B9)
- Polaromonas naphthalenivorans (strain CJ2): uppP (A1VLZ3)
- Polaromonas sp. (strain JS666 / ATCC BAA-500): uppP (Q127N8)
- Polynucleobacter necessarius subsp. necessarius (strain STIR1): uppP (B1XTA2)
- Porphyromonas gingivalis (strain ATCC 33277 / DSM 20709 / CIP 103683 / JCM 12257 / NCTC 11834 / 2561): uppP (B2RI95)
- Porphyromonas gingivalis (strain ATCC BAA-308 / W83): uppP (Q7MUH6)
- Prochlorococcus marinus (strain AS9601): uppP (A2BQX7)
- Prochlorococcus marinus (strain MIT 9215): uppP (A8G4L8)
- Prochlorococcus marinus (strain MIT 9301): uppP (A3PCQ0)
- Prochlorococcus marinus (strain MIT 9303): uppP (A2C666)
- Prochlorococcus marinus (strain MIT 9312): uppP (Q31B42)
- Prochlorococcus marinus (strain MIT 9313): uppP (Q7V8Z1)
- Prochlorococcus marinus (strain MIT 9515): uppP (A2BWT5)
- Prochlorococcus marinus (strain NATL1A): uppP (A2C1W8)
- Prochlorococcus marinus (strain NATL2A): uppP (Q46L84)
- Prochlorococcus marinus (strain SARG / CCMP1375 / SS120): uppP (Q7VCK5)
- Prochlorococcus marinus subsp. pastoris (strain CCMP1986 / NIES-2087 / MED4): uppP (Q7V1C3)
- Prosthecochloris aestuarii (strain DSM 271 / SK 413): uppP (B4S3H1)
- Protochlamydia amoebophila (strain UWE25): uppP (Q6ME04)
- Pseudarthrobacter chlorophenolicus (strain ATCC 700700 / DSM 12829 / CIP 107037 / JCM 12360 / KCTC 9906 / NCIMB 13794 / A6) (Arthrobacter chlorophenolicus): uppP (B8H8K7)
- Pseudoalteromonas atlantica (strain T6c / ATCC BAA-1087): uppP (Q15X16)
- Pseudoalteromonas translucida (strain TAC 125): uppP1 (Q3IHV1), uppP2 (Q3IDA4)
- Pseudomonas aeruginosa (strain ATCC 15692 / DSM 22644 / CIP 104116 / JCM 14847 / LMG 12228 / 1C / PRS 101 / PAO1): uppP (Q9I2E5)
- Pseudomonas aeruginosa (strain LESB58): uppP (B7VAE6)
- Pseudomonas aeruginosa (strain UCBPP-PA14): uppP (Q02LA5)
- Pseudomonas entomophila (strain DSM 28517 / CCUG 61470 / CECT 7985 / L48): uppP (Q1I9H0)
- Pseudomonas fluorescens (strain ATCC BAA-477 / NRRL B-23932 / Pf-5): uppP (Q4KC13)
- Pseudomonas fluorescens (strain Pf0-1): uppP1 (Q3KD12), uppP2 (Q3K9J0)
- Pseudomonas paraeruginosa (strain DSM 24068 / PA7) (Pseudomonas aeruginosa (strain PA7)): uppP (A6V6L2)
- Pseudomonas putida (strain ATCC 47054 / DSM 6125 / CFBP 8728 / NCIMB 11950 / KT2440): uppP (Q88IY7)
- Pseudomonas putida (strain ATCC 700007 / DSM 6899 / JCM 31910 / BCRC 17059 / LMG 24140 / F1): uppP (A5W499)
- Pseudomonas putida (strain GB-1): uppP (B0KUY1)
- Pseudomonas putida (strain W619): uppP (B1J8R9)
- Pseudomonas savastanoi pv. phaseolicola (strain 1448A / Race 6) (Pseudomonas syringae pv. phaseolicola (strain 1448A / Race 6)): uppP (Q48JI5)
- Pseudomonas syringae pv. syringae (strain B728a): uppP (Q4ZS30)
- Pseudomonas syringae pv. tomato (strain ATCC BAA-871 / DC3000): uppP (Q880L3)
- Psychrobacter arcticus (strain DSM 17307 / VKM B-2377 / 273-4): uppP (Q4FR05)
- Psychrobacter cryohalolentis (strain ATCC BAA-1226 / DSM 17306 / VKM B-2378 / K5): uppP (Q1Q993)
- Psychrobacter sp. (strain PRwf-1): uppP (A5WCV5)
- Psychromonas ingrahamii (strain DSM 17664 / CCUG 51855 / 37): uppP (A1SRC7)
- Pyrobaculum aerophilum (strain ATCC 51768 / DSM 7523 / JCM 9630 / CIP 104966 / NBRC 100827 / IM2): uppP (Q8ZYX0)
- Pyrobaculum islandicum (strain DSM 4184 / JCM 9189 / GEO3): uppP (A1RQS3)
- Ralstonia nicotianae (strain ATCC BAA-1114 / GMI1000) (Ralstonia solanacearum): uppP (Q8Y1I9)
- Ralstonia pickettii (strain 12J): uppP (B2U7E0)
- Renibacterium salmoninarum (strain ATCC 33209 / DSM 20767 / JCM 11484 / NBRC 15589 / NCIMB 2235): uppP (A9WSJ0)
- Rhizobium etli (strain ATCC 51251 / DSM 11541 / JCM 21823 / NBRC 15573 / CFN 42): uppP (Q2KDF4)
- Rhizobium etli (strain CIAT 652): uppP (B3PYJ1)
- Rhizobium johnstonii (strain DSM 114642 / LMG 32736 / 3841) (Rhizobium leguminosarum bv. viciae): uppP (Q1MMI4)
- Rhizobium leguminosarum bv. trifolii (strain WSM2304): uppP (B5ZYG2)
- Rhizobium meliloti (strain 1021) (Ensifer meliloti) (Sinorhizobium meliloti): uppP (Q92SP2)
- Rhizorhabdus wittichii (strain DSM 6014 / CCUG 31198 / JCM 15750 / NBRC 105917 / EY 4224 / RW1) (Sphingomonas wittichii): uppP (A5V412)
- Rhodococcus jostii (strain RHA1): uppP (Q0SIC2)
- Rhodopirellula baltica (strain DSM 10527 / NCIMB 13988 / SH1): uppP (Q7UNQ8)
- Rhodopseudomonas palustris (strain ATCC BAA-98 / CGA009): uppP (P60940)
- Rhodopseudomonas palustris (strain BisA53): uppP (Q07UC1)
- Rhodopseudomonas palustris (strain BisB18): uppP (Q21C73)
- Rhodopseudomonas palustris (strain BisB5): uppP (Q13ES7)
- Rhodopseudomonas palustris (strain HaA2): uppP (Q2J2D8)
- Rhodopseudomonas palustris (strain TIE-1): uppP (B3Q5X8)
- Rhodospirillum rubrum (strain ATCC 11170 / ATH 1.1.1 / DSM 467 / LMG 4362 / NCIMB 8255 / S1): uppP1 (Q2RYH3), uppP2 (Q2RTE2)
- Roseobacter denitrificans (strain ATCC 33942 / OCh 114) (Erythrobacter sp. (strain OCh 114)) (Roseobacter denitrificans): uppP (Q16DZ2)
- Rubrobacter xylanophilus (strain DSM 9941 / JCM 11954 / NBRC 16129 / PRD-1): uppP (Q1AWM0)
- Ruegeria pomeroyi (strain ATCC 700808 / DSM 15171 / DSS-3) (Silicibacter pomeroyi): uppP (Q5LLZ3)
- Ruegeria sp. (strain TM1040) (Silicibacter sp.): uppP (Q1GCR3)
- Ruminiclostridium cellulolyticum (strain ATCC 35319 / DSM 5812 / JCM 6584 / H10) (Clostridium cellulolyticum): uppP (B8I004)
- Ruthia magnifica subsp. Calyptogena magnifica: uppP (A1AW91)
- Saccharolobus islandicus (strain M.14.25 / Kamchatka #1) (Sulfolobus islandicus): uppP (C3MWB6)
- Saccharolobus islandicus (strain M.16.4 / Kamchatka #3) (Sulfolobus islandicus): uppP (C4KFQ2)
- Saccharolobus islandicus (strain Y.G.57.14 / Yellowstone #1) (Sulfolobus islandicus): uppP (C3NBN0)
- Saccharolobus islandicus (strain Y.N.15.51 / Yellowstone #2) (Sulfolobus islandicus): uppP (C3NJZ2)
- Saccharolobus solfataricus (strain ATCC 35092 / DSM 1617 / JCM 11322 / P2) (Sulfolobus solfataricus): uppP (Q97X94)
- Saccharophagus degradans (strain 2-40 / ATCC 43961 / DSM 17024): uppP (Q21II7)
- Saccharopolyspora erythraea (strain ATCC 11635 / DSM 40517 / JCM 4748 / NBRC 13426 / NCIMB 8594 / NRRL 2338): uppP (A4FFN9)
- Salinibacter ruber (strain DSM 13855 / M31): uppP (Q2S5P8)
- Salmonella agona (strain SL483): uppP (B5F6A1)
- Salmonella arizonae (strain ATCC BAA-731 / CDC346-86 / RSK2980): uppP (A9MPV8)
- Salmonella choleraesuis (strain SC-B67): uppP (Q57JQ4)
- Salmonella dublin (strain CT_02021853): uppP (B5FHU0)
- Salmonella heidelberg (strain SL476): uppP (B4TI56)
- Salmonella newport (strain SL254): uppP (B4T675)
- Salmonella paratyphi A (strain AKU_12601): uppP (B5BG16)
- Salmonella paratyphi A (strain ATCC 9150 / SARB42): uppP (Q5PC81)
- Salmonella paratyphi C (strain RKS4594): uppP (C0PYX8)
- Salmonella schwarzengrund (strain CVM19633): uppP (B4TVT9)
- Salmonella typhi: uppP (P67389)
- Salmonella typhimurium (strain LT2 / SGSC1412 / ATCC 700720): uppP (P67388)
- Serratia proteamaculans (strain 568): uppP (A8GJU8)
- Shewanella amazonensis (strain ATCC BAA-1098 / SB2B): uppP (A1S3T2)
- Shewanella baltica (strain OS155 / ATCC BAA-1091): uppP (A3D1Q8)
- Shewanella baltica (strain OS185): uppP (A6WKK8)
- Shewanella baltica (strain OS195): uppP (A9L5I7)
- Shewanella baltica (strain OS223): uppP (B8EBV1)
- Shewanella denitrificans (strain OS217 / ATCC BAA-1090 / DSM 15013): uppP (Q12KC1)
- Shewanella frigidimarina (strain NCIMB 400): uppP (Q07YT7)
- Shewanella halifaxensis (strain HAW-EB4): uppP (B0TIP2)
- Shewanella loihica (strain ATCC BAA-1088 / PV-4): uppP (A3QBM7)
- Shewanella oneidensis (strain ATCC 700550 / JCM 31522 / CIP 106686 / LMG 19005 / NCIMB 14063 / MR-1): uppP1 (Q8EHD3), uppP2 (Q8E9K1)
- Shewanella pealeana (strain ATCC 700345 / ANG-SQ1): uppP (A8H157)
- Shewanella piezotolerans (strain WP3 / JCM 13877): uppP (B8CJF5)
- Shewanella putrefaciens (strain CN-32 / ATCC BAA-453): uppP (A4Y4F7)
- Shewanella sediminis (strain HAW-EB3): uppP (A8FS68)
- Shewanella sp. (strain ANA-3): uppP (A0KZT4)
- Shewanella sp. (strain MR-4): uppP (Q0HG46)
- Shewanella sp. (strain MR-7): uppP (Q0HSD9)
- Shewanella sp. (strain W3-18-1): uppP (A1RMH4)
- Shewanella woodyi (strain ATCC 51908 / MS32): uppP (B1KHE6)
- Shigella boydii serotype 18 (strain CDC 3083-94 / BS512): uppP (B2U1G1)
- Shigella boydii serotype 4 (strain Sb227): uppP (Q31WX8)
- Shigella flexneri: pgpB (P0A926), uppP (P67387)
- Shigella flexneri serotype 5b (strain 8401): uppP (Q0T0K6)
- Shigella sonnei (strain Ss046): uppP (Q3YXI5)
- Shouchella clausii (strain KSM-K16) (Alkalihalobacillus clausii): uppP1 (Q5WH44), uppP2 (Q5WCX5)
- Sinorhizobium fredii (strain NBRC 101917 / NGR234): uppP (C3MCT9)
- Sinorhizobium medicae (strain WSM419) (Ensifer medicae): uppP (A6UFC2)
- Sodalis glossinidius (strain morsitans): uppP (Q2NWE3)
- Solibacter usitatus (strain Ellin6076): uppP (Q01WE6)
- Solidesulfovibrio magneticus (strain ATCC 700980 / DSM 13731 / RS-1) (Desulfovibrio magneticus): uppP (C4XT96)
- Sorangium cellulosum (strain So ce56) (Polyangium cellulosum (strain So ce56)): uppP (A9GC83)
- Sphingopyxis alaskensis (strain DSM 13593 / LMG 18877 / RB2256) (Sphingomonas alaskensis): uppP (Q1GR76)
- Staphylococcus aureus: uppP (Q9KIN5)
- Staphylococcus aureus (strain COL): uppP (Q5HHY5)
- Staphylococcus aureus (strain JH1): uppP (A6TZG1)
- Staphylococcus aureus (strain JH9): uppP (A5IQN7)
- Staphylococcus aureus (strain MRSA252): uppP (Q6GIV9)
- Staphylococcus aureus (strain MSSA476): uppP (Q6GBE7)
- Staphylococcus aureus (strain MW2): uppP (Q8NXQ4)
- Staphylococcus aureus (strain Mu3 / ATCC 700698): uppP (A7WZF5)
- Staphylococcus aureus (strain Mu50 / ATCC 700699): uppP (P67390)
- Staphylococcus aureus (strain N315): uppP (P67391)
- Staphylococcus aureus (strain NCTC 8325 / PS 47): uppP (Q2G0B4)
- Staphylococcus aureus (strain Newman): uppP (A6QEZ2)
- Staphylococcus aureus (strain USA300 / TCH1516): uppP (A8YZV4)
- Staphylococcus aureus (strain USA300): uppP (Q2FIV6)
- Staphylococcus aureus (strain bovine RF122 / ET3-1): uppP (Q2YSP8)
- Staphylococcus carnosus (strain TM300): uppP (B9DK59)
- Staphylococcus epidermidis (strain ATCC 12228 / FDA PCI 1200): uppP (Q8CTJ6)
- Staphylococcus epidermidis (strain ATCC 35984 / DSM 28319 / BCRC 17069 / CCUG 31568 / BM 3577 / RP62A): uppP (Q5HR54)
- Staphylococcus haemolyticus (strain JCSC1435): uppP (Q4L4A6)
- Staphylococcus saprophyticus subsp. saprophyticus (strain ATCC 15305 / DSM 20229 / NCIMB 8711 / NCTC 7292 / S-41): uppP (Q49VN0)
- Stenotrophomonas maltophilia (strain K279a): uppP (B2FHB6)
- Stenotrophomonas maltophilia (strain R551-3): uppP (B4SRU3)
- Streptococcus agalactiae serotype III (strain NEM316): uppP (Q8E7M0)
- Streptococcus agalactiae serotype Ia (strain ATCC 27591 / A909 / CDC SS700): uppP (Q3K3N4)
- Streptococcus agalactiae serotype V (strain ATCC BAA-611 / 2603 V/R): uppP (Q8E260)
- Streptococcus equi subsp. equi (strain 4047): uppP (C0M8J5)
- Streptococcus equi subsp. zooepidemicus (strain H70): uppP (C0MG10)
- Streptococcus equi subsp. zooepidemicus (strain MGCS10565): uppP (B4U4X0)
- Streptococcus gordonii (strain Challis / ATCC 35105 / BCRC 15272 / CH1 / DL1 / V288): uppP (A8AYY7)
- Streptococcus mutans serotype c (strain ATCC 700610 / UA159): uppP (Q8CWZ1)
- Streptococcus pneumoniae (strain 70585): uppP (C1C5J2)
- Streptococcus pneumoniae (strain ATCC 700669 / Spain 23F-1): uppP (B8ZLV4)
- Streptococcus pneumoniae (strain ATCC BAA-255 / R6): uppP (P60935)
- Streptococcus pneumoniae (strain CGSP14): uppP (B2IM77)
- Streptococcus pneumoniae (strain Hungary19A-6): uppP (B1I9P6)
- Streptococcus pneumoniae (strain JJA): uppP (C1CCM1)
- Streptococcus pneumoniae (strain P1031): uppP (C1CIV9)
- Streptococcus pneumoniae (strain Taiwan19F-14): uppP (C1CPW6)
- Streptococcus pneumoniae serotype 19F (strain G54): uppP (B5E1R8)
- Streptococcus pneumoniae serotype 2 (strain D39 / NCTC 7466): uppP (Q04M23)
- Streptococcus pneumoniae serotype 4 (strain ATCC BAA-334 / TIGR4): uppP (P60934)
- Streptococcus pyogenes serotype M1: uppP (P67392)
- Streptococcus pyogenes serotype M12 (strain MGAS2096): uppP (Q1JDJ9)
- Streptococcus pyogenes serotype M12 (strain MGAS9429): uppP (Q1JNH1)
- Streptococcus pyogenes serotype M18 (strain MGAS8232): uppP (P67394)
- Streptococcus pyogenes serotype M2 (strain MGAS10270): uppP (Q1JIM0)
- Streptococcus pyogenes serotype M28 (strain MGAS6180): uppP (Q48VA9)
- Streptococcus pyogenes serotype M3 (strain ATCC BAA-595 / MGAS315): uppP (P0DH30)
- Streptococcus pyogenes serotype M3 (strain SSI-1): uppP (P0DH31)
- Streptococcus pyogenes serotype M4 (strain MGAS10750): uppP (Q1J8H6)
- Streptococcus pyogenes serotype M49 (strain NZ131): uppP (B5XJR7)
- Streptococcus pyogenes serotype M5 (strain Manfredo): uppP (A2RCI8)
- Streptococcus pyogenes serotype M6 (strain ATCC BAA-946 / MGAS10394): uppP (Q5XDV8)
- Streptococcus sanguinis (strain SK36): uppP (A3CQ79)
- Streptococcus suis (strain 05ZYH33): uppP (A4VXK6)
- Streptococcus suis (strain 98HAH33): uppP (A4W3V2)
- Streptococcus thermophilus (strain ATCC BAA-250 / LMG 18311): uppP (Q5M6A1)
- Streptococcus thermophilus (strain ATCC BAA-491 / LMD-9): uppP (Q03MN6)
- Streptococcus thermophilus (strain CNRZ 1066): uppP (Q5M1R0)
- Streptomyces avermitilis (strain ATCC 31267 / DSM 46492 / JCM 5070 / NBRC 14893 / NCIMB 12804 / NRRL 8165 / MA-4680): uppP1 (Q82NI4), uppP2 (Q827A4)
- Streptomyces coelicolor (strain ATCC BAA-471 / A3(2) / M145): uppP1 (Q9FC36), uppP2 (Q9K407)
- Streptomyces griseus subsp. griseus (strain JCM 4626 / CBS 651.72 / NBRC 13350 / KCC S-0626 / ISP 5235): uppP (B1W4P7)
- Stutzerimonas stutzeri (strain A1501) (Pseudomonas stutzeri): uppP1 (A4VLM0), uppP2 (A4VNS0)
- Sulfolobus acidocaldarius (strain ATCC 33909 / DSM 639 / JCM 8929 / NBRC 15157 / NCIMB 11770): sepP (P80143)
- Sulfurihydrogenibium sp. (strain YO3AOP1): uppP (B2V5I7)
- Sulfurimonas denitrificans (strain ATCC 33889 / DSM 1251) (Thiomicrospira denitrificans (strain ATCC 33889 / DSM 1251)): uppP (Q30UH8)
- Sulfurisphaera tokodaii (strain DSM 16993 / JCM 10545 / NBRC 100140 / 7) (Sulfolobus tokodaii): uppP (Q96ZM1)
- Sulfurovum sp. (strain NBC37-1): uppP (A6QA78)
- Symbiobacterium thermophilum (strain DSM 24528 / JCM 14929 / IAM 14863 / T): uppP (Q67LG6)
- Synechococcus elongatus (strain ATCC 33912 / PCC 7942 / FACHB-805) (Anacystis nidulans R2): uppP (Q31LS2)
- Synechococcus sp. (strain ATCC 27144 / PCC 6301 / SAUG 1402/1) (Anacystis nidulans): uppP (Q5N052)
- Synechococcus sp. (strain CC9311): uppP (Q0I740)
- Synechococcus sp. (strain CC9605): uppP (Q3AH68)
- Synechococcus sp. (strain CC9902): uppP (Q3AZZ7)
- Synechococcus sp. (strain JA-2-3B'a(2-13)) (Cyanobacteria bacterium Yellowstone B-Prime): uppP (Q2JJZ9)
- Synechococcus sp. (strain JA-3-3Ab) (Cyanobacteria bacterium Yellowstone A-Prime): uppP (Q2JXZ9)
- Synechococcus sp. (strain RCC307): uppP (A5GQQ0)
- Synechococcus sp. (strain WH7803): uppP (A5GNW2)
- Synechocystis sp. (strain ATCC 27184 / PCC 6803 / Kazusa): uppP (Q55684)
- Syntrophobacter fumaroxidans (strain DSM 10017 / MPOB): uppP (A0LG71)
- Syntrophomonas wolfei subsp. wolfei (strain DSM 2245B / Goettingen): uppP (Q0AXH9)
- Syntrophotalea carbinolica (strain DSM 2380 / NBRC 103641 / GraBd1) (Pelobacter carbinolicus): uppP (Q3A6V2)
- Syntrophus aciditrophicus (strain SB): uppP (Q2LXE8)
- Teredinibacter turnerae (strain ATCC 39867 / T7901): uppP (C5BRP6)
- Thermoanaerobacter pseudethanolicus (strain ATCC 33223 / 39E) (Clostridium thermohydrosulfuricum): uppP (B0K909)
- Thermoanaerobacter sp. (strain X514): uppP (B0K0H2)
- Thermobifida fusca (strain YX): uppP (Q47NU8)
- Thermodesulfovibrio yellowstonii (strain ATCC 51303 / DSM 11347 / YP87): uppP (B5YID8)
- Thermomicrobium roseum (strain ATCC 27502 / DSM 5159 / P-2): uppP (B9KYE6)
- Thermosipho africanus (strain TCF52B): uppP (B7IFS1)
- Thermosipho melanesiensis (strain DSM 12029 / CIP 104789 / BI429): uppP (A6LJI3)
- Thermosynechococcus vestitus (strain NIES-2133 / IAM M-273 / BP-1): uppP (Q8DKW4)
- Thermotoga maritima (strain ATCC 43589 / DSM 3109 / JCM 10099 / NBRC 100826 / MSB8): uppP (Q9WZZ5)
- Thermotoga petrophila (strain ATCC BAA-488 / DSM 13995 / JCM 10881 / RKU-1): uppP (A5IIP0)
- Thermotoga sp. (strain RQ2): uppP (B1LC41)
- Thermus thermophilus (strain ATCC 27634 / DSM 579 / HB8): uppP (Q5SLX1)
- Thermus thermophilus (strain ATCC BAA-163 / DSM 7039 / HB27): uppP (P62467)
- Thioalkalivibrio sulfidiphilus (strain HL-EbGR7): uppP (B8GUR7)
- Thiobacillus denitrificans (strain ATCC 25259 / T1): uppP (Q3SFG5)
- Treponema denticola (strain ATCC 35405 / DSM 14222 / CIP 103919 / JCM 8153 / KCTC 15104): uppP (P60941)
- Trichlorobacter lovleyi (strain ATCC BAA-1151 / DSM 17278 / SZ) (Geobacter lovleyi): uppP (B3E340)
- Trichodesmium erythraeum (strain IMS101): uppP (Q10VH5)
- Trichormus variabilis (strain ATCC 29413 / PCC 7937) (Anabaena variabilis): uppP (Q3MFH9)
- Tropheryma whipplei (strain TW08/27) (Whipple's bacillus): uppP (Q83HQ7)
- Tropheryma whipplei (strain Twist) (Whipple's bacillus): uppP (Q83GH4)
- Variovorax paradoxus (strain S110): uppP (C5CTM8)
- Verminephrobacter eiseniae (strain EF01-2): uppP (A1WK80)
- Vesicomyosocius okutanii subsp. Calyptogena okutanii (strain HA): uppP (A5CWY7)
- Vibrio atlanticus (strain LGP32) (Vibrio splendidus (strain Mel32)): uppP (B7VIW0)
- Vibrio campbellii (strain ATCC BAA-1116): uppP (A7MWQ3)
- Vibrio cholerae serotype O1 (strain ATCC 39315 / El Tor Inaba N16961): uppP (Q9KUJ4)
- Vibrio cholerae serotype O1 (strain ATCC 39541 / Classical Ogawa 395 / O395): uppP (A5F9D4)
- Vibrio cholerae serotype O1 (strain M66-2): uppP (C3LS16)
- Vibrio parahaemolyticus serotype O3:K6 (strain RIMD 2210633): uppP (Q87SL0)
- Vibrio vulnificus (strain CMCP6): uppP (Q8DEG8)
- Vibrio vulnificus (strain YJ016): uppP (Q7MNZ4)
- Wigglesworthia glossinidia brevipalpis: uppP (Q8D281)
- Wolinella succinogenes (strain ATCC 29543 / DSM 1740 / CCUG 13145 / JCM 31913 / LMG 7466 / NCTC 11488 / FDC 602W) (Vibrio succinogenes): uppP (Q7M8Z9)
- Xanthomonas campestris pv. campestris (strain 8004): uppP (Q4V093)
- Xanthomonas campestris pv. campestris (strain ATCC 33913 / DSM 3586 / NCPPB 528 / LMG 568 / P 25): uppP (Q8PDZ9)
- Xanthomonas citri pv. citri (strain 306): uppP (Q8PQW6)
- Xanthomonas euvesicatoria pv. vesicatoria (strain 85-10) (Xanthomonas campestris pv. vesicatoria): uppP (Q3BZ95)
- Xanthomonas oryzae pv. oryzae (strain KACC10331 / KXO85): uppP (Q5GU80)
- Xanthomonas oryzae pv. oryzae (strain MAFF 311018): uppP (Q2NXJ3)
- Xanthomonas oryzae pv. oryzae (strain PXO99A): uppP (B2SHN5)
- Xylella fastidiosa (strain 9a5c): uppP (Q9PCE0)
- Xylella fastidiosa (strain Temecula1 / ATCC 700964): uppP (Q87CN8)
- Yersinia enterocolitica serotype O:8 / biotype 1B (strain NCTC 13174 / 8081): uppP (A1JQW4)
- Yersinia pestis: uppP (Q8ZI65)
- Yersinia pestis (strain Pestoides F): uppP (A4THT4)
- Yersinia pestis bv. Antiqua (strain Angola): uppP (A9R7E0)
- Yersinia pestis bv. Antiqua (strain Antiqua): uppP (Q1C369)
- Yersinia pestis bv. Antiqua (strain Nepal516): uppP (Q1CMD9)
- Yersinia pseudotuberculosis serotype I (strain IP32953): uppP (Q665U8)
- Yersinia pseudotuberculosis serotype IB (strain PB1/+): uppP (B2K2I0)
- Yersinia pseudotuberculosis serotype O:1b (strain IP 31758): uppP (A7FE74)
- Yersinia pseudotuberculosis serotype O:3 (strain YPIII): uppP (B1JM21)
- Zymomonas mobilis subsp. mobilis (strain ATCC 31821 / ZM4 / CP4): uppP (Q9RNL1)
